Organism: Homo sapiens
Source: PhosphoSitePlus regulatory sites

Modified sites with a known effect (3):
- S1026 phosphorylation: NFAYLLAsKLSLSPR | domain NUT | function: intracellular localization | note: nuclear-cytoplasmic shuttling | PMID 17934517
- S1029 phosphorylation: YLLASKLsLSPREHP | domain NUT | function: intracellular localization | note: nuclear-cytoplasmic shuttling | PMID 17934517
- S1031 phosphorylation: LASKLSLsPREHPLS | domain NUT | function: intracellular localization | note: nuclear-cytoplasmic shuttling | PMID 17934517

Protein: NUTM1 (NUT midline carcinoma family member 1)
Protein type: Unknown function
UniProt: Q86Y26
